Relations of Homo sapiens LINC01697 in Comparative Toxicogenomics Database, through Pathway Commons

LINC01697 is affected by benzo[a]pyrene [PMID 32234424]; benzo[e]pyrene [PMID 30157460]; methapyrilene [PMID 30157460].